Pathway figure: TIFA regulating the inflammatory and osteoclast differentiation in the RAW264
Paper: TIFA contributes to periodontitis in diabetic mice via activating the NF‑κB signaling pathway. Xiaoqian Guo, et al. Mol Med Rep. 2024 Feb;29(2). PMC10784739, F7
Candidate Homo sapiens genes, from OCR of the figure and alias matching: MMP9, NLRP3, NFATC1

Caption: Schematic diagram of TIFA regulating the inflammatory and osteoclast differentiation in the RAW264.7 cells. The upregulation of TIFA, which is induced by the treatment of HG and LPS or RANKL, promotes the cell inflammation and osteoclast differentiation in the RAW264.7 cells through the activation of the NF-κB signaling pathway. TIFA, tumor necrosis factor receptor-associated factor-interacting protein with forkhead-associated domain; HG, high glucose; LPS, lipopolysaccharide from Porphvromonas ginaivalis; RANKL, receptor activator of NF-κB ligand; MCP-1, methyl-accepting chemotaxis protein 1; NLRP3, Nod-like receptor family pyrin domain-containing protein 3; ASC, apoptosis-associated speck-like protein; NFATc1, nuclear factor of activated T cells cytoplasmic 1; HG, high glucose
